EutR regulon
Silicibacter pomeroyi DSS-3, RegPrecise 3

Biological process: Ethanolamine utilization
Effector: Ethanolamine
Regulator family: RpiR
Regulator locus tag: SPO2602
Regulog: EutR - Rhodobacterales
Regulator type: Transcription factor
Size: 8 genes in 2 operons
Method: comparative genomics reconstruction; positions are relative to the first gene's start codon

Regulated operons:
- eutA-eutQ-eutM-eutP-eutB-eutX-eutY. Sites: TCTGTAATCATGTCTACAGA at -54 (score 5.3); GTTGTAACCAATGTTACACA at -10 (score 5.1). Genes: eutA (SPO2603): COG3931: Predicted N-formylglutamate amidohydrolase; eutQ (SPO2604): TRAP-type ethanolamine transport system, small permease component; eutM (SPO2605): TRAP-type ethanolamine transport system, large permease component; eutP (SPO2606): TRAP-type ethanolamine transport system, periplasmic component; eutB (SPO2607): glutamine synthetase family protein; eutX (SPO2608): Aldehyde dehydrogenase (EC 1.2.1.3); eutY (SPO2609): Alcohol dehydrogenase (EC 1.1.1.1).
- eutR. Sites: TGTGTAACATTGGTTACAAC at -105 (score 5.1); TCTGTAGACATGATTACAGA at -61 (score 5.3). Genes: eutR (SPO2602): Transcriptional regulator of ethanolamine utilization, RpiR family.
